2-methoxy-6-all trans-hexaprenyl-2-methoxy-1,4-benzoquinol (cpd21870) in ModelSEED biochemistry

formula C37H56O3, charge 0, mass 548.0; SMILES COc1cc(O)cc(C/C=C(\C)CC/C=C(\C)CC/C=C(\C)CC/C=C(\C)CC/C=C(\C)CCC=C(C)C)c1O; InChIKey ZAGWHOPYPMUKOK-FRICUITQSA-N

Synonyms: 2-all trans-hexaprenyl-6-methoxyhydroquinone; 2-[(2E,6E,10E,14E,18E)-3,7,11,15,19,23-hexamethyltetracosa-2,6,10,14,18,22-hexaen-1-yl]-6-methoxybenzene-1,4-diol; 2-hexaprenyl-6-methoxy-1,4-benzoquinol; 2-methoxy-6-all trans-hexaprenyl-1,4-benzoquinol; 2-methoxy-6-all-trans-hexaprenyl-1,4-benzoquinol; 2-methoxy-6-hexaprenyl-1,4-benzoquinol; 2-methoxy-6-hexaprenyl-2-methoxy-1,4-benzoquinol; 3-hexaprenyl-5-methoxy-1,4-benzoquinol

MetaCyc 2-HEXAPRENYL-6-METHOXY-14-BENZOQUINOL; ChEBI 61472

Formed in:
- NADPH + O2 + H+ + 2-Hexaprenyl-6-methoxyphenol => H2O + NADP + 2-methoxy-6-all trans-hexaprenyl-2-methoxy-1,4-benzoquinol (rxn26734, EC 1.14.13.-)
- NADPH + H+ + 2-Hexaprenyl-6-methoxy-1,4-benzoquinone => NADP + 2-methoxy-6-all trans-hexaprenyl-2-methoxy-1,4-benzoquinol (rxn36781, EC 1.6.5.2)
- NADH + H+ + 2-Hexaprenyl-6-methoxy-1,4-benzoquinone => NAD + 2-methoxy-6-all trans-hexaprenyl-2-methoxy-1,4-benzoquinol (rxn36782, EC 1.6.5.2)
- O2 + 5 H+ + 4 Reduced-ferredoxins + 2-demethyl-4-amino-demethoxy-Q6H2 <=> H2O + NH3 + 2-methoxy-6-all trans-hexaprenyl-2-methoxy-1,4-benzoquinol + 4 Oxidized-ferredoxins (rxn40997, EC 1.14.15.-)
Consumed in:
- S-Adenosyl-L-methionine + 2-methoxy-6-all trans-hexaprenyl-2-methoxy-1,4-benzoquinol <=> S-Adenosyl-homocysteine + H+ + 2-hexaprenyl-3-methyl-6-methoxy-1,4-benzoquinol (rxn22108, EC 2.1.1.201)